Relations of Homo sapiens TATDN1 in Comparative Toxicogenomics Database, through Pathway Commons
Gene-to-gene relations here were derived automatically, often by joining two papers through a shared chemical. They need not mean that one gene acts on the other.

TATDN1 has its state changed by AQP7 [PMID 11972053, 32406909]; AQP9 [PMID 11972053, 19341753, 32406909]; AS3MT [PMID 28537708, 32406909]; CTSL [PMID 23968587, 32406909]; GSTO1 [PMID 16930657, 32406909]; PNP [PMID 12928150, 19248796, 32406909]; SLCO1B1 [PMID 16479312, 32406909].
TATDN1 is affected by Bisphenol B [PMID 34186270]; T-2 toxin [PMID 31863870]; acrolein [PMID 32699268]; acrylamide [PMID 32763439]; aflatoxin M1 [PMID 30928695]; all-trans-retinoic acid [PMID 21934132]; alpha-pinene [PMID 32699268]; arsenite(3-) [PMID 32406909]; bisphenol A [PMID 30903817]; dimethyl sulfoxide [PMID 24834073]; hydrogen peroxide [PMID 21179406]; ivermectin [PMID 32959892]; ozone [PMID 32699268, 35430440]; perfluorononanoic acid [PMID 32588087]; ribonucleotide; temozolomide [PMID 31758290]; tunicamycin [PMID 22378314]; valproic acid [PMID 23179753]; volatile organic compound [PMID 32699268]; vorinostat [PMID 27188386].
TATDN1 is in a complex with G3BP1.